A compound

Properties:
- Formula: C10H14N2
- Exact mass: 162.1157
- Mol weight: 162.2316

Classification:
- Phytochemical compounds > Alkaloids > Alkaloids derived from nicotinic acid > Pyridine alkaloids

The compound described above: (-)-Anabasine
KEGG compound C11357

Cross-references:
- CAS: 494-52-0
- PubChem: 13532
- ChEBI: 74
- KNApSAcK: C00002015
- 3DMET: B04225
- NIKKAJI: J3.284K
